# Burn injury
Organism: Homo sapiens
Source: DisGeNet, disease

Members (9):
1. IL10, IL1A, IL1B, IL6, MPO, NOS2, POMC, PTGS2, TNF